# Mboat1, membrane bound O-acyltransferase domain containing 1 (Mus musculus)

Lipid-related gene in the LIPID MAPS Proteome Database (LMP003467). Gene ID 218121. UniProt Q8BH98.

Synonyms: 9130215M02Rik; BC023845; LPEAT1; Moact1; Oact1
Map Location: 13 A3.2 13
EC Number: 2.3.1.-
Biophysicochemical Properties: Kinetic parameters: KM=4.7 uM for oleoyl-CoA (in the presence of LPE C18:1 as cosubstrate) {ECO:0000269 PubMed:18287005}; KM=3.9 uM for oleoyl-CoA (in the presence of LPS C18:1 as cosubstrate) {ECO:0000269 PubMed:18287005}; KM=7.75 uM for LPE C18:1 (in the presence of oleoyl-CoA as cosubstrate) {ECO:0000269 PubMed:18287005}; KM=2.25 uM for LPS C18:1 (in the presence of oleoyl-CoA as cosubstrate) {ECO:0000269 PubMed:18287005}; Vmax=9.125 nmol/min/mg enzyme with oleoyl-CoA and LPE C18:1 as substrates {ECO:0000269 PubMed:18287005}; Vmax=4.7 nmol/min/mg enzyme with oleoyl-CoA and LPS C18:1 as substrates {ECO:0000269 PubMed:18287005};
Catalytic Activity: Acyl-CoA + 1-acyl-sn-glycero-3- phosphatidylserine = CoA + 1,2-diacyl-sn-glycero-3- phosphatidylserine.
Catalytic Activity: Acyl-CoA + 1-acyl-sn-glycero-3- phosphoethanolamine = CoA + 1,2-diacyl-sn-glycero-3- phosphoethanolamine.
Function: Acyltransferase which mediates the conversion of lysophosphatidylethanolamine (1-acyl-sn-glycero-3- phosphoethanolamine or LPE) into phosphatidylethanolamine (1,2- diacyl-sn-glycero-3-phosphoethanolamine or PE) (LPEAT activity). Catalyzes also the acylation of lysophosphatidylserine (1-acyl-2- hydroxy-sn-glycero-3-phospho-L-serine or LPS) into phosphatidylserine (1,2-diacyl-sn-glycero-3-phospho-L-serine or PS) (LPSAT activity). Prefers oleoyl-CoA as the acyl donor. Lysophospholipid acyltransferases (LPLATs) catalyze the reacylation step of the phospholipid remodeling pathway also known as the Lands cycle. {ECO:0000269 PubMed:18287005}.
Pathway: Lipid metabolism; phospholipid metabolism.
Similarity: Belongs to the membrane-bound acyltransferase family. {ECO:0000305}.
Subcellular Location: Membrane {ECO:0000305}; Multi-pass membrane protein {ECO:0000305}. Endoplasmic reticulum {ECO:0000269 PubMed:18287005}.
Tissue Specificity: Highly expressed in stomach, epididymis, and colon. {ECO:0000269 PubMed:18287005}.
KEGG pathways: Glycerolipid metabolism; Glycerophospholipid metabolism
Reactome pathways: Acyl chain remodelling of PS
GO function: transferase activity, transferring acyl groups other than amino-acyl groups (IEA)
GO process: phospholipid biosynthetic process (IEA)
GO component: endoplasmic reticulum (IEA); integral component of membrane (IEA)
Domains: Membrane bound O-acyl transferase, MBOAT